Activated Ras-related C3 botulinum toxin substrate 1 (Ras-related C3 botulinum toxin substrate 1, RAC1, UniProt P63000)

Organism: Homo sapiens
Cofactors: Guanosine triphosphate

Function
Isoform B has an accelerated GEF-independent GDP/GTP exchange and an impaired GTP hydrolysis, which is restored partially by GTPase-activating proteins. It is able to bind to the GTPase-binding domain of PAK but not full-length PAK in a GTP- dependent manner, suggesting that the insertion does not completely abolish effector interaction

Regulation
Proto-oncogene vav activates (+) Activated Ras-related C3 botulinum toxin substrate 1
Activated Ras-related C3 botulinum toxin substrate 1 activates (+) Mitogen-activated protein kinase kinase kinase 1 without Magnesium